A biochemical reaction

## Equation
3'-Phosphoadenylyl sulfate + H2O <=> Sulfate + Adenosine 3',5'-bisphosphate

## Compounds
H2O (C00001, H2O)
3'-Phosphoadenylyl sulfate (C00053, C10H15N5O13P2S)
Adenosine 3',5'-bisphosphate (C00054, C10H15N5O10P2)
Sulfate (C00059, H2SO4)

## Substrate-product pairs
3'-Phosphoadenylyl sulfate / Adenosine 3',5'-bisphosphate (RC00007)

## Pathways
Purine metabolism (map00230)
Sulfur metabolism (map00920)
Metabolic pathways (map01100)

This reaction is 3'-phosphoadenylyl-sulfate sulfohydrolase.
KEGG reaction R00507
Also called: 3'-phosphoadenylyl-sulfate nucleotidohydrolase

## Enzymes
phosphoadenylylsulfatase (EC 3.6.2.2)

## Cross-references
RHEA: 11235
